Curated chemical-gene interactions, Comparative Toxicogenomics Database (part 3 of 31)
Organism: Homo sapiens

- [INS protein co-treated with Dexamethasone co-treated with 1-Methyl-3-isobutylxanthine co-treated with the compound co-treated with bisphenol A] results in increased expression of APCDD1 mRNA (PMID 28628672)
- [INS protein co-treated with Dexamethasone co-treated with 1-Methyl-3-isobutylxanthine co-treated with the compound co-treated with bisphenol S] results in increased expression of APCDD1 mRNA (PMID 28628672)
- [INS protein co-treated with Dexamethasone co-treated with 1-Methyl-3-isobutylxanthine co-treated with the compound] results in increased expression of APCDD1 mRNA (PMID 28628672)
- [INS protein co-treated with Dexamethasone co-treated with 1-Methyl-3-isobutylxanthine co-treated with the compound co-treated with bisphenol S] results in decreased expression of APEH mRNA (PMID 28628672)
- [INS protein co-treated with Dexamethasone co-treated with 1-Methyl-3-isobutylxanthine co-treated with the compound co-treated with bisphenol F] results in decreased expression of APMAP mRNA (PMID 28628672)
- [ursodoxicoltaurine co-treated with the compound] results in increased expression of APOB mRNA (PMID 32535746)
- [INS protein co-treated with Dexamethasone co-treated with 1-Methyl-3-isobutylxanthine co-treated with the compound co-treated with bisphenol A] results in increased expression of APOBEC3G mRNA (PMID 28628672)
- [INS protein co-treated with Dexamethasone co-treated with 1-Methyl-3-isobutylxanthine co-treated with the compound] results in increased expression of APOC1 mRNA (PMID 28628672)
- [INS protein co-treated with Dexamethasone co-treated with 1-Methyl-3-isobutylxanthine co-treated with the compound] results in increased expression of APOD mRNA (PMID 28628672)
- [INS protein co-treated with Dexamethasone co-treated with 1-Methyl-3-isobutylxanthine co-treated with the compound co-treated with bisphenol A] results in increased expression of APOL3 mRNA (PMID 28628672)
- [INS protein co-treated with Dexamethasone co-treated with 1-Methyl-3-isobutylxanthine co-treated with the compound co-treated with bisphenol A] results in increased expression of APOL4 mRNA (PMID 28628672)
- [INS protein co-treated with Dexamethasone co-treated with 1-Methyl-3-isobutylxanthine co-treated with the compound co-treated with bisphenol A] results in increased expression of APOL6 mRNA (PMID 28628672)
- [INS protein co-treated with Dexamethasone co-treated with 1-Methyl-3-isobutylxanthine co-treated with the compound co-treated with bisphenol A] results in decreased expression of APOO mRNA (PMID 28628672)
- [INS protein co-treated with Dexamethasone co-treated with 1-Methyl-3-isobutylxanthine co-treated with the compound co-treated with bisphenol F] results in decreased expression of APOO mRNA (PMID 28628672)
- the compound inhibits the reaction [APP protein alternative form results in increased expression of IL6 protein] (PMID 16111494)
- the compound inhibits the reaction [[IFNG protein co-treated with TNF protein] results in increased metabolism of and results in increased secretion of APP protein alternative form] (PMID 14586007)
- [INS protein co-treated with Dexamethasone co-treated with 1-Methyl-3-isobutylxanthine co-treated with the compound co-treated with bisphenol A] results in decreased expression of APPL1 mRNA (PMID 28628672)
- [INS protein co-treated with Dexamethasone co-treated with 1-Methyl-3-isobutylxanthine co-treated with the compound co-treated with bisphenol S] results in decreased expression of APPL1 mRNA (PMID 28628672)
- [INS protein co-treated with Dexamethasone co-treated with 1-Methyl-3-isobutylxanthine co-treated with the compound co-treated with bisphenol S] results in decreased expression of AQP7 mRNA (PMID 28628672)
- [INS protein co-treated with Dexamethasone co-treated with 1-Methyl-3-isobutylxanthine co-treated with the compound] results in increased expression of AQP7 mRNA (PMID 28628672)
- [INS protein co-treated with Dexamethasone co-treated with 1-Methyl-3-isobutylxanthine co-treated with the compound] results in increased expression of AQP7P2 mRNA (PMID 28628672)
- [INS protein co-treated with Dexamethasone co-treated with 1-Methyl-3-isobutylxanthine co-treated with the compound co-treated with bisphenol A] results in increased expression of ARAF mRNA (PMID 28628672)
- [INS protein co-treated with Dexamethasone co-treated with 1-Methyl-3-isobutylxanthine co-treated with the compound co-treated with bisphenol A] results in decreased expression of AREG mRNA (PMID 28628672)
- [INS protein co-treated with Dexamethasone co-treated with 1-Methyl-3-isobutylxanthine co-treated with the compound co-treated with bisphenol F] results in decreased expression of ARF1 mRNA (PMID 28628672)
- [INS protein co-treated with Dexamethasone co-treated with 1-Methyl-3-isobutylxanthine co-treated with the compound co-treated with bisphenol F] results in increased expression of ARF3 mRNA (PMID 28628672)
- [INS protein co-treated with Dexamethasone co-treated with 1-Methyl-3-isobutylxanthine co-treated with the compound co-treated with bisphenol A] results in decreased expression of ARGLU1 mRNA (PMID 28628672)
- [INS protein co-treated with Dexamethasone co-treated with 1-Methyl-3-isobutylxanthine co-treated with the compound co-treated with bisphenol S] results in decreased expression of ARGLU1 mRNA (PMID 28628672)
- [INS protein co-treated with Dexamethasone co-treated with 1-Methyl-3-isobutylxanthine co-treated with the compound co-treated with bisphenol A] results in increased expression of ARHGAP20 mRNA (PMID 28628672)
- [INS protein co-treated with Dexamethasone co-treated with 1-Methyl-3-isobutylxanthine co-treated with the compound co-treated with bisphenol A] results in decreased expression of ARHGAP22 mRNA (PMID 28628672)
- [INS protein co-treated with Dexamethasone co-treated with 1-Methyl-3-isobutylxanthine co-treated with the compound co-treated with bisphenol A] results in decreased expression of ARHGAP29 mRNA (PMID 28628672)
- [INS protein co-treated with Dexamethasone co-treated with 1-Methyl-3-isobutylxanthine co-treated with the compound co-treated with bisphenol F] results in decreased expression of ARHGAP29 mRNA (PMID 28628672)
- [INS protein co-treated with Dexamethasone co-treated with 1-Methyl-3-isobutylxanthine co-treated with the compound co-treated with bisphenol S] results in decreased expression of ARHGAP29 mRNA (PMID 28628672)
- [INS protein co-treated with Dexamethasone co-treated with 1-Methyl-3-isobutylxanthine co-treated with the compound co-treated with bisphenol S] results in increased expression of ARHGAP39 mRNA (PMID 28628672)
- [INS protein co-treated with Dexamethasone co-treated with 1-Methyl-3-isobutylxanthine co-treated with the compound co-treated with bisphenol S] results in increased expression of ARHGAP5-AS1 mRNA (PMID 28628672)
- [INS protein co-treated with Dexamethasone co-treated with 1-Methyl-3-isobutylxanthine co-treated with the compound co-treated with bisphenol F] results in increased expression of ARHGEF1 mRNA (PMID 28628672)
- [INS protein co-treated with Dexamethasone co-treated with 1-Methyl-3-isobutylxanthine co-treated with the compound co-treated with bisphenol S] results in increased expression of ARHGEF2 mRNA (PMID 28628672)
- [INS protein co-treated with Dexamethasone co-treated with 1-Methyl-3-isobutylxanthine co-treated with the compound co-treated with bisphenol F] results in decreased expression of ARHGEF28 mRNA (PMID 28628672)
- [INS protein co-treated with Dexamethasone co-treated with 1-Methyl-3-isobutylxanthine co-treated with the compound co-treated with bisphenol A] results in decreased expression of ARHGEF9 mRNA (PMID 28628672)
- [INS protein co-treated with Dexamethasone co-treated with 1-Methyl-3-isobutylxanthine co-treated with the compound co-treated with bisphenol F] results in decreased expression of ARID2 mRNA (PMID 28628672)
- [INS protein co-treated with Dexamethasone co-treated with 1-Methyl-3-isobutylxanthine co-treated with the compound co-treated with bisphenol S] results in increased expression of ARID5A mRNA (PMID 28628672)
- [INS protein co-treated with Dexamethasone co-treated with 1-Methyl-3-isobutylxanthine co-treated with the compound co-treated with bisphenol A] results in decreased expression of ARIH2 mRNA (PMID 28628672)
- [INS protein co-treated with Dexamethasone co-treated with 1-Methyl-3-isobutylxanthine co-treated with the compound co-treated with bisphenol S] results in decreased expression of ARIH2 mRNA (PMID 28628672)
- [INS protein co-treated with Dexamethasone co-treated with 1-Methyl-3-isobutylxanthine co-treated with the compound co-treated with bisphenol A] results in increased expression of ARIH2OS mRNA (PMID 28628672)
- [INS protein co-treated with Dexamethasone co-treated with 1-Methyl-3-isobutylxanthine co-treated with the compound co-treated with bisphenol A] results in decreased expression of ARL17A mRNA (PMID 28628672)
- [INS protein co-treated with Dexamethasone co-treated with 1-Methyl-3-isobutylxanthine co-treated with the compound co-treated with bisphenol S] results in decreased expression of ARL17A mRNA (PMID 28628672)
- [INS protein co-treated with Dexamethasone co-treated with 1-Methyl-3-isobutylxanthine co-treated with the compound co-treated with bisphenol S] results in decreased expression of ARL17B mRNA (PMID 28628672)
- [INS protein co-treated with Dexamethasone co-treated with 1-Methyl-3-isobutylxanthine co-treated with the compound co-treated with bisphenol F] results in increased expression of ARL2BP mRNA (PMID 28628672)
- [INS protein co-treated with Dexamethasone co-treated with 1-Methyl-3-isobutylxanthine co-treated with the compound co-treated with bisphenol F] results in increased expression of ARL6IP4 mRNA (PMID 28628672)
- [INS protein co-treated with Dexamethasone co-treated with 1-Methyl-3-isobutylxanthine co-treated with the compound co-treated with bisphenol F] results in increased expression of ARL8A mRNA (PMID 28628672)
- [INS protein co-treated with Dexamethasone co-treated with 1-Methyl-3-isobutylxanthine co-treated with the compound] results in decreased expression of ARMC9 mRNA (PMID 28628672)
- [INS protein co-treated with Dexamethasone co-treated with 1-Methyl-3-isobutylxanthine co-treated with the compound co-treated with bisphenol A] results in increased expression of ARMCX1 mRNA (PMID 28628672)
- [INS protein co-treated with Dexamethasone co-treated with 1-Methyl-3-isobutylxanthine co-treated with the compound co-treated with bisphenol A] results in decreased expression of ARNT2 mRNA (PMID 28628672)
- [INS protein co-treated with Dexamethasone co-treated with 1-Methyl-3-isobutylxanthine co-treated with the compound] results in decreased expression of ARNT2 mRNA (PMID 28628672)
- [INS protein co-treated with Dexamethasone co-treated with 1-Methyl-3-isobutylxanthine co-treated with the compound co-treated with bisphenol F] results in decreased expression of ARPC1B mRNA (PMID 28628672)
- [INS protein co-treated with Dexamethasone co-treated with 1-Methyl-3-isobutylxanthine co-treated with the compound co-treated with bisphenol S] results in decreased expression of ARPC1B mRNA (PMID 28628672)
- [INS protein co-treated with Dexamethasone co-treated with 1-Methyl-3-isobutylxanthine co-treated with the compound co-treated with bisphenol F] results in decreased expression of ARPC3 mRNA (PMID 28628672)
- [INS protein co-treated with Dexamethasone co-treated with 1-Methyl-3-isobutylxanthine co-treated with the compound co-treated with bisphenol A] results in decreased expression of ARPC5 mRNA (PMID 28628672)
- [INS protein co-treated with Dexamethasone co-treated with 1-Methyl-3-isobutylxanthine co-treated with the compound co-treated with bisphenol S] results in decreased expression of ARPC5 mRNA (PMID 28628672)
- [INS protein co-treated with Dexamethasone co-treated with 1-Methyl-3-isobutylxanthine co-treated with the compound co-treated with bisphenol A] results in decreased expression of ARPC5L mRNA (PMID 28628672)
- [INS protein co-treated with Dexamethasone co-treated with 1-Methyl-3-isobutylxanthine co-treated with the compound co-treated with bisphenol F] results in decreased expression of ARPC5L mRNA (PMID 28628672)
- [INS protein co-treated with Dexamethasone co-treated with 1-Methyl-3-isobutylxanthine co-treated with the compound co-treated with bisphenol A] results in increased expression of ARRDC2 mRNA (PMID 28628672)
- [INS protein co-treated with Dexamethasone co-treated with 1-Methyl-3-isobutylxanthine co-treated with the compound co-treated with bisphenol F] results in increased expression of ARRDC2 mRNA (PMID 28628672)
- [INS protein co-treated with Dexamethasone co-treated with 1-Methyl-3-isobutylxanthine co-treated with the compound co-treated with bisphenol F] results in increased expression of ARSG mRNA (PMID 28628672)
- [INS protein co-treated with Dexamethasone co-treated with 1-Methyl-3-isobutylxanthine co-treated with the compound co-treated with bisphenol S] results in increased expression of ARSG mRNA (PMID 28628672)
- [INS protein co-treated with Dexamethasone co-treated with 1-Methyl-3-isobutylxanthine co-treated with the compound co-treated with bisphenol F] results in decreased expression of ASB7 mRNA (PMID 28628672)
- [INS protein co-treated with Dexamethasone co-treated with 1-Methyl-3-isobutylxanthine co-treated with the compound co-treated with bisphenol S] results in decreased expression of ASB7 mRNA (PMID 28628672)
- [INS protein co-treated with Dexamethasone co-treated with 1-Methyl-3-isobutylxanthine co-treated with the compound co-treated with bisphenol A] results in decreased expression of ASCC3 mRNA (PMID 28628672)
- [INS protein co-treated with Dexamethasone co-treated with 1-Methyl-3-isobutylxanthine co-treated with the compound co-treated with bisphenol S] results in decreased expression of ASCC3 mRNA (PMID 28628672)
- [INS protein co-treated with Dexamethasone co-treated with 1-Methyl-3-isobutylxanthine co-treated with the compound co-treated with bisphenol S] results in decreased expression of ASH1L-AS1 mRNA (PMID 28628672)
- [INS protein co-treated with Dexamethasone co-treated with 1-Methyl-3-isobutylxanthine co-treated with the compound co-treated with bisphenol A] results in decreased expression of ASL mRNA (PMID 28628672)
- [INS protein co-treated with Dexamethasone co-treated with 1-Methyl-3-isobutylxanthine co-treated with the compound co-treated with bisphenol F] results in decreased expression of ASL mRNA (PMID 28628672)
- [INS protein co-treated with Dexamethasone co-treated with 1-Methyl-3-isobutylxanthine co-treated with the compound co-treated with bisphenol S] results in decreased expression of ASL mRNA (PMID 28628672)
- [INS protein co-treated with Dexamethasone co-treated with 1-Methyl-3-isobutylxanthine co-treated with the compound co-treated with bisphenol F] results in decreased expression of ASMTL-AS1 mRNA (PMID 28628672)
- [INS protein co-treated with Dexamethasone co-treated with 1-Methyl-3-isobutylxanthine co-treated with the compound co-treated with bisphenol S] results in decreased expression of ASMTL-AS1 mRNA (PMID 28628672)
- [INS protein co-treated with Dexamethasone co-treated with 1-Methyl-3-isobutylxanthine co-treated with the compound co-treated with bisphenol A] results in increased expression of ASPA mRNA (PMID 28628672)
- [INS protein co-treated with Dexamethasone co-treated with 1-Methyl-3-isobutylxanthine co-treated with the compound co-treated with bisphenol S] results in decreased expression of ASPH mRNA (PMID 28628672)
- [INS protein co-treated with Dexamethasone co-treated with 1-Methyl-3-isobutylxanthine co-treated with the compound co-treated with bisphenol A] results in increased expression of ASPN mRNA (PMID 28628672)
- [INS protein co-treated with Dexamethasone co-treated with 1-Methyl-3-isobutylxanthine co-treated with the compound] results in decreased expression of ASPN mRNA (PMID 28628672)
- [INS protein co-treated with Dexamethasone co-treated with 1-Methyl-3-isobutylxanthine co-treated with the compound co-treated with bisphenol A] results in increased expression of ASPRV1 mRNA (PMID 28628672)
- [INS protein co-treated with Dexamethasone co-treated with 1-Methyl-3-isobutylxanthine co-treated with the compound co-treated with bisphenol F] results in increased expression of ASPRV1 mRNA (PMID 28628672)
- [INS protein co-treated with Dexamethasone co-treated with 1-Methyl-3-isobutylxanthine co-treated with the compound co-treated with bisphenol S] results in increased expression of ASPSCR1 mRNA (PMID 28628672)
- [INS protein co-treated with Dexamethasone co-treated with 1-Methyl-3-isobutylxanthine co-treated with the compound co-treated with bisphenol A] results in decreased expression of ASRGL1 mRNA (PMID 28628672)
- [INS protein co-treated with Dexamethasone co-treated with 1-Methyl-3-isobutylxanthine co-treated with the compound co-treated with bisphenol F] results in decreased expression of ASRGL1 mRNA (PMID 28628672)
- [INS protein co-treated with Dexamethasone co-treated with 1-Methyl-3-isobutylxanthine co-treated with the compound co-treated with bisphenol S] results in decreased expression of ASRGL1 mRNA (PMID 28628672)
- [INS protein co-treated with Dexamethasone co-treated with 1-Methyl-3-isobutylxanthine co-treated with the compound co-treated with bisphenol A] results in increased expression of ASS1P13 mRNA (PMID 28628672)
- [INS protein co-treated with Dexamethasone co-treated with 1-Methyl-3-isobutylxanthine co-treated with the compound co-treated with bisphenol F] results in decreased expression of ASXL2 mRNA (PMID 28628672)
- [INS protein co-treated with Dexamethasone co-treated with 1-Methyl-3-isobutylxanthine co-treated with the compound co-treated with bisphenol F] results in increased expression of ATF6 mRNA (PMID 28628672)
- [INS protein co-treated with Dexamethasone co-treated with 1-Methyl-3-isobutylxanthine co-treated with the compound co-treated with bisphenol A] results in increased expression of ATG5 mRNA (PMID 28628672)
- [INS protein co-treated with Dexamethasone co-treated with 1-Methyl-3-isobutylxanthine co-treated with the compound co-treated with bisphenol S] results in increased expression of ATG5 mRNA (PMID 28628672)
- [INS protein co-treated with Dexamethasone co-treated with 1-Methyl-3-isobutylxanthine co-treated with the compound co-treated with bisphenol S] results in decreased expression of ATG7 mRNA (PMID 28628672)
- [INS protein co-treated with Dexamethasone co-treated with 1-Methyl-3-isobutylxanthine co-treated with the compound co-treated with bisphenol A] results in decreased expression of ATL3 mRNA (PMID 28628672)
- [INS protein co-treated with Dexamethasone co-treated with 1-Methyl-3-isobutylxanthine co-treated with the compound co-treated with bisphenol S] results in decreased expression of ATOSA mRNA (PMID 28628672)
- [INS protein co-treated with Dexamethasone co-treated with 1-Methyl-3-isobutylxanthine co-treated with the compound co-treated with bisphenol S] results in increased expression of ATP13A3 mRNA (PMID 28628672)
- [INS protein co-treated with Dexamethasone co-treated with 1-Methyl-3-isobutylxanthine co-treated with the compound] results in increased expression of ATP1A2 mRNA (PMID 28628672)
- [INS protein co-treated with Dexamethasone co-treated with 1-Methyl-3-isobutylxanthine co-treated with the compound co-treated with bisphenol F] results in increased expression of ATP1B2 mRNA (PMID 28628672)
- [INS protein co-treated with Dexamethasone co-treated with 1-Methyl-3-isobutylxanthine co-treated with the compound co-treated with bisphenol F] results in decreased expression of ATP2A2 mRNA (PMID 28628672)
- [INS protein co-treated with Dexamethasone co-treated with 1-Methyl-3-isobutylxanthine co-treated with the compound co-treated with bisphenol F] results in decreased expression of ATP5F1A mRNA (PMID 28628672)
- [INS protein co-treated with Dexamethasone co-treated with 1-Methyl-3-isobutylxanthine co-treated with the compound co-treated with bisphenol A] results in decreased expression of ATP5F1D mRNA (PMID 28628672)
- [INS protein co-treated with Dexamethasone co-treated with 1-Methyl-3-isobutylxanthine co-treated with the compound co-treated with bisphenol S] results in increased expression of ATP5MC1P5 mRNA (PMID 28628672)
- [INS protein co-treated with Dexamethasone co-treated with 1-Methyl-3-isobutylxanthine co-treated with the compound co-treated with bisphenol F] results in increased expression of ATP5MF mRNA (PMID 28628672)
- [INS protein co-treated with Dexamethasone co-treated with 1-Methyl-3-isobutylxanthine co-treated with the compound co-treated with bisphenol S] results in increased expression of ATP5MF mRNA (PMID 28628672)
- [INS protein co-treated with Dexamethasone co-treated with 1-Methyl-3-isobutylxanthine co-treated with the compound co-treated with bisphenol F] results in increased expression of ATP6AP1 mRNA (PMID 28628672)
- [INS protein co-treated with Dexamethasone co-treated with 1-Methyl-3-isobutylxanthine co-treated with the compound co-treated with bisphenol A] results in decreased expression of ATP6AP1L mRNA (PMID 28628672)
- [INS protein co-treated with Dexamethasone co-treated with 1-Methyl-3-isobutylxanthine co-treated with the compound co-treated with bisphenol F] results in decreased expression of ATP6AP1L mRNA (PMID 28628672)
- [INS protein co-treated with Dexamethasone co-treated with 1-Methyl-3-isobutylxanthine co-treated with the compound co-treated with bisphenol F] results in decreased expression of ATP6V0A1 mRNA (PMID 28628672)
- [INS protein co-treated with Dexamethasone co-treated with 1-Methyl-3-isobutylxanthine co-treated with the compound co-treated with bisphenol S] results in decreased expression of ATP6V0A1 mRNA (PMID 28628672)
- [INS protein co-treated with Dexamethasone co-treated with 1-Methyl-3-isobutylxanthine co-treated with the compound co-treated with bisphenol F] results in increased expression of ATP6V0B mRNA (PMID 28628672)
- [INS protein co-treated with Dexamethasone co-treated with 1-Methyl-3-isobutylxanthine co-treated with the compound co-treated with bisphenol F] results in increased expression of ATP6V0D1 mRNA (PMID 28628672)
- [INS protein co-treated with Dexamethasone co-treated with 1-Methyl-3-isobutylxanthine co-treated with the compound co-treated with bisphenol A] results in increased expression of ATRIP mRNA (PMID 28628672)
- [INS protein co-treated with Dexamethasone co-treated with 1-Methyl-3-isobutylxanthine co-treated with the compound co-treated with bisphenol A] results in decreased expression of ATXN2 mRNA (PMID 28628672)
- [INS protein co-treated with Dexamethasone co-treated with 1-Methyl-3-isobutylxanthine co-treated with the compound co-treated with bisphenol S] results in decreased expression of ATXN2 mRNA (PMID 28628672)
- [INS protein co-treated with Dexamethasone co-treated with 1-Methyl-3-isobutylxanthine co-treated with the compound co-treated with bisphenol A] results in increased expression of ATXN7L1 mRNA (PMID 28628672)
- [INS protein co-treated with Dexamethasone co-treated with 1-Methyl-3-isobutylxanthine co-treated with the compound] results in increased expression of AZGP1 mRNA (PMID 28628672)
- [INS protein co-treated with Dexamethasone co-treated with 1-Methyl-3-isobutylxanthine co-treated with the compound co-treated with bisphenol F] results in decreased expression of AZIN2 mRNA (PMID 28628672)
- [INS protein co-treated with Dexamethasone co-treated with 1-Methyl-3-isobutylxanthine co-treated with the compound co-treated with bisphenol S] results in decreased expression of B3GALNT2 mRNA (PMID 28628672)
- [INS protein co-treated with Dexamethasone co-treated with 1-Methyl-3-isobutylxanthine co-treated with the compound co-treated with bisphenol A] results in increased expression of B3GALT4 mRNA (PMID 28628672)
- [INS protein co-treated with Dexamethasone co-treated with 1-Methyl-3-isobutylxanthine co-treated with the compound co-treated with bisphenol F] results in increased expression of B3GALT4 mRNA (PMID 28628672)
- [INS protein co-treated with Dexamethasone co-treated with 1-Methyl-3-isobutylxanthine co-treated with the compound co-treated with bisphenol S] results in decreased expression of B3GALT5-AS1 mRNA (PMID 28628672)
- [INS protein co-treated with Dexamethasone co-treated with 1-Methyl-3-isobutylxanthine co-treated with the compound co-treated with bisphenol F] results in increased expression of B3GNT2 mRNA (PMID 28628672)
- [INS protein co-treated with Dexamethasone co-treated with 1-Methyl-3-isobutylxanthine co-treated with the compound co-treated with bisphenol A] results in decreased expression of B3GNT5 mRNA (PMID 28628672)
- [INS protein co-treated with Dexamethasone co-treated with 1-Methyl-3-isobutylxanthine co-treated with the compound co-treated with bisphenol A] results in increased expression of B3GNT9 mRNA (PMID 28628672)
- [INS protein co-treated with Dexamethasone co-treated with 1-Methyl-3-isobutylxanthine co-treated with the compound co-treated with bisphenol A] results in increased expression of B4GALT5 mRNA (PMID 28628672)
- [INS protein co-treated with Dexamethasone co-treated with 1-Methyl-3-isobutylxanthine co-treated with the compound co-treated with bisphenol F] results in increased expression of B4GALT5 mRNA (PMID 28628672)
- [INS protein co-treated with Dexamethasone co-treated with 1-Methyl-3-isobutylxanthine co-treated with the compound co-treated with bisphenol F] results in increased expression of B4GALT7 mRNA (PMID 28628672)
- [INS protein co-treated with Dexamethasone co-treated with 1-Methyl-3-isobutylxanthine co-treated with the compound co-treated with bisphenol F] results in increased expression of BACC1 mRNA (PMID 28628672)
- [INS protein co-treated with Dexamethasone co-treated with 1-Methyl-3-isobutylxanthine co-treated with the compound co-treated with bisphenol S] results in increased expression of BACC1 mRNA (PMID 28628672)
- GW0072 inhibits the reaction [the compound inhibits the reaction [[IFNG protein co-treated with TNF protein] results in increased expression of BACE1 mRNA]] (PMID 14586007)
- [the compound co-treated with juglone] results in increased expression of BAD mRNA (PMID 31916655)
- [the compound co-treated with juglone] results in increased expression of BAD protein (PMID 31916655)
- [the compound results in decreased expression of YWHAE protein] which results in increased localization of BAD protein (PMID 17409426)
- [INS protein co-treated with Dexamethasone co-treated with 1-Methyl-3-isobutylxanthine co-treated with the compound co-treated with bisphenol A] results in decreased expression of BAG2 mRNA (PMID 28628672)
- [INS protein co-treated with Dexamethasone co-treated with 1-Methyl-3-isobutylxanthine co-treated with the compound co-treated with bisphenol A] results in increased expression of BAG4 mRNA (PMID 28628672)
- [INS protein co-treated with Dexamethasone co-treated with 1-Methyl-3-isobutylxanthine co-treated with the compound co-treated with bisphenol F] results in increased expression of BAG4 mRNA (PMID 28628672)
- [INS protein co-treated with Dexamethasone co-treated with 1-Methyl-3-isobutylxanthine co-treated with the compound co-treated with bisphenol S] results in increased expression of BAG4 mRNA (PMID 28628672)
- [INS protein co-treated with Dexamethasone co-treated with 1-Methyl-3-isobutylxanthine co-treated with the compound co-treated with bisphenol S] results in increased expression of BAG5 mRNA (PMID 28628672)
- [INS protein co-treated with Dexamethasone co-treated with 1-Methyl-3-isobutylxanthine co-treated with the compound co-treated with bisphenol A] results in decreased expression of BAIAP2L2 mRNA (PMID 28628672)
- [the compound co-treated with juglone] results in increased expression of BAX mRNA (PMID 31916655)
- [the compound co-treated with juglone] results in increased expression of BAX protein (PMID 31916655)
- [INS protein co-treated with Dexamethasone co-treated with 1-Methyl-3-isobutylxanthine co-treated with the compound co-treated with bisphenol A] results in decreased expression of BAX mRNA (PMID 28628672)
- [INS protein co-treated with Dexamethasone co-treated with 1-Methyl-3-isobutylxanthine co-treated with the compound co-treated with bisphenol F] results in decreased expression of BAX mRNA (PMID 28628672)
- [INS protein co-treated with Dexamethasone co-treated with 1-Methyl-3-isobutylxanthine co-treated with the compound co-treated with bisphenol S] results in decreased expression of BAX mRNA (PMID 28628672)
- [INS protein co-treated with Dexamethasone co-treated with 1-Methyl-3-isobutylxanthine co-treated with the compound co-treated with bisphenol F] results in decreased expression of BAZ2A mRNA (PMID 28628672)
- [the compound co-treated with juglone] results in increased expression of BBC3 protein (PMID 31916655)
- [INS protein co-treated with Dexamethasone co-treated with 1-Methyl-3-isobutylxanthine co-treated with the compound co-treated with bisphenol A] results in increased expression of BBIP1 mRNA (PMID 28628672)
- [INS protein co-treated with Dexamethasone co-treated with 1-Methyl-3-isobutylxanthine co-treated with the compound co-treated with bisphenol F] results in increased expression of BBIP1 mRNA (PMID 28628672)
- [INS protein co-treated with Dexamethasone co-treated with 1-Methyl-3-isobutylxanthine co-treated with the compound co-treated with bisphenol F] results in increased expression of BBLN mRNA (PMID 28628672)
- [INS protein co-treated with Dexamethasone co-treated with 1-Methyl-3-isobutylxanthine co-treated with the compound co-treated with bisphenol A] results in increased expression of BBOF1 mRNA (PMID 28628672)
- [INS protein co-treated with Dexamethasone co-treated with 1-Methyl-3-isobutylxanthine co-treated with the compound co-treated with bisphenol F] results in increased expression of BBS1 mRNA (PMID 28628672)

Compound: Indomethacin (MeSH D007213)
